Volagidemab (USAN/INN)
KEGG drug D11614

[Properties]
* Formula: C6502H10034N1758O2032S52
* Exact mass: 146918.1347
* Mol weight: 147009.28
* Type: Peptide Monoclonal antibody
* Sequence: (Heavy chain) QVQLVESGGG VVQPGRSLRL SCAASGFTFS SYGMHWVRQA PGKGLEWVAV MWYDGSNKDY VDSVKGRFTI SRDNSKNTLY LQMNRLRAED TAVYYCAREK DHYDILTGYN YYYGLDVWGQ GTTVTVSSAS TKGPSVFPLA PCSRSTSEST AALGCLVKDY FPEPVTVSWN SGALTSGVHT FPAVLQSSGL YSLSSVVTVP SSNFGTQTYT CNVDHKPSNT KVDKTVERKC CVECPPCPAP PVAGPSVFLF PPKPKDTLMI SRTPEVTCVV VDVSHEDPEV QFNWYVDGVE VHNAKTKPRE EQFNSTFRVV SVLTVVHQDW LNGKEYKCKV SNKGLPAPIE KTISKTKGQP 1REPQVYTLPP SREEMTKNQV SLTCLVKGFY PSDIAVEWES NGQPENNYKT TPPMLDSDGS FFLYSKLTVD KSRWQQGNVF SCSVMHEALH NHYTQKSLSL SPGK (Light chain) DIQMTQSPSS LSASVGDRVT ITCRASQGIR NDLGWYQQKP GKAPKRLIYA ASSLQSGVPS RFSGSGSGTE FTLTISSVQP EDFVTYYCLQ HNSNPLTFGG GTKVEIKRTV AAPSVFIFPP SDEQLKSGTA SVVCLLNNFY PREAKVQWKV DNALQSGNSQ ESVTEQDSKD STYSLSSTLT LSKADYEKHK VYACEVTHQG LSSPVTKSFN RGEC (Disulfide bridge: H22-H96, H142-L214, H155-H211, H230-H'230, H231-H'231, H234-H'234, H237-H'237, H268-H328, H374-H432, H'22-H'96, H'142-L'214, H'155-H'211, H'268-H'328, H'374-H'432, L23-L88, L134-L194, L'23-L'88, L'134-L'194)

[Efficacy]
* Antidiabetic, Hypoglycemic, Anti-glucagon receptor antibody

[Targets]
* GCGR

[Pathways of the targets]
* Neuroactive ligand-receptor interaction (hsa04080)
* Glucagon signaling pathway (hsa04922)

[Classification]
* Target-based classification of drugs > G Protein-coupled receptors > Secretin receptor family > Glucagon > GCGR

[Comment]
* Treatment of type 1 and type 2 diabetes, defects of insulin function or insulin receptor signaling, iatrogenic hyperglycemia

[Cross-references]
* CAS: 1233956-13-2
* PubChem: 405226481
